Cilazapril
Canis lupus familiaris, Comparative Toxicogenomics Database, MeSH D017315

Cilazapril results in decreased expression of protein:
- AGT (PMID 2419701)

Cilazapril results in increased activity of protein:
- REN (PMID 2419701)

Effects on cell and tissue processes:
- Cilazapril affects glomerular filtration, in Kidney (PMID 2419701)
- Cilazapril results in increased positive regulation of urine volume, in Kidney (PMID 2419701)
- Cilazapril results in decreased regulation of blood pressure, in Cardiovascular System (PMID 2419701)
- Cilazapril affects regulation of heart rate, in Cardiovascular System (PMID 2419701)
